Relations of Homo sapiens UBASH3B in Comparative Toxicogenomics Database, through Pathway Commons
Pathway Commons computed the links between genes from records about chemicals. Many just mean that two genes share a chemical or a treatment in the cited papers.

UBASH3B has its expression controlled by NOG [PMID 27188386]; TGFB1 [PMID 30165855].
UBASH3B is affected by 1-nitropyrene [PMID 19041380]; 17beta-estradiol [PMID 20660070, 30165855]; 2,3,7,8-tetrachlorodibenzodioxine [PMID 19465110, 20106945, 21632981]; 2-palmitoylglycerol [PMID 37199045]; CGP 52608 [PMID 28238834]; Lactic Acid [PMID 30851411]; aflatoxin B1 [PMID 20106945, 21632981, 27153756]; all-trans-retinoic acid [PMID 21934132, 33167477]; benzo[a]pyrene [PMID 20106945, 21632981, 21871943, 27901495, 32234424]; bisphenol A [PMID 27685785]; carbamazepine [PMID 25979313]; cisplatin [PMID 22023808, 27594783]; cobalt dichloride [PMID 22941251]; copper(II) sulfate [PMID 19549813]; cyclosporin A [PMID 20106945, 25562108]; dorsomorphin [PMID 27188386]; doxorubicin [PMID 29803840, 30031762]; entinostat [PMID 26272509, 27188386]; fulvestrant [PMID 31601247]; ivermectin [PMID 32959892]; lead(0) [PMID 28903495]; leflunomide [PMID 28988120]; methylmercury chloride [PMID 28001369]; methylparaben [PMID 31745603]; mono(2-ethylhexyl) phthalate [PMID 36695872].
UBASH3B is affected by nickel atom [PMID 24768652, 25583101]; paracetamol [PMID 29067470, 33387578]; progesterone [PMID 20660070]; propanal [PMID 26079696]; quercetin [PMID 21632981]; rotenone [PMID 29955902]; sodium arsenite [PMID 34032870]; trichostatin A [PMID 24935251]; tunicamycin [PMID 29453283]; valproic acid [PMID 19101580, 23179753, 24383497, 24935251, 25979313, 26272509 and 3 more]; vorinostat [PMID 26272509, 27188386].
UBASH3B is in a complex with RORA.